Organism: Homo sapiens
Source: UniProt family, family

Members (543):
1. ADNP2, FEZF1, FEZF2, GLI4, GZF1, HIC1, HIC2, KLF1, KLF18, KLF2, KLF3, KLF4, KLF5, KLF6, KLF7, MYNN, MZF1, OVOL2, OVOL3, PATZ1, PEG3, PLAG1, PLAGL1, PLAGL2, RBAK, RLF, RREB1, VEZF1, WIZ, ZBTB14, ZBTB16, ZBTB17, ZBTB18, ZBTB22, ZBTB24, ZBTB32, ZBTB39, ZBTB40, ZBTB42, ZBTB43, ZBTB45, ZBTB47, ZBTB48, ZBTB49, ZFHX4, ZFP1, ZFP14, ZFP2, ZFP28, ZFP3
2. ZFP30, ZFP37, ZFP41, ZFP42, ZFP57, ZFP62, ZFP64, ZFP69, ZFP69B, ZFP82, ZFP90, ZFP91, ZFP92, ZFX, ZFY, ZIK1, ZIM2, ZIM3, ZKSCAN1, ZKSCAN2, ZKSCAN3, ZKSCAN4, ZKSCAN5, ZKSCAN7, ZKSCAN8, ZNF10, ZNF100, ZNF101, ZNF107, ZNF112, ZNF114, ZNF117, ZNF12, ZNF121, ZNF124, ZNF131, ZNF132, ZNF133, ZNF134, ZNF135, ZNF136, ZNF137P, ZNF138, ZNF14, ZNF140, ZNF141, ZNF142, ZNF146, ZNF148, ZNF154
3. ZNF155, ZNF157, ZNF16, ZNF160, ZNF165, ZNF169, ZNF17, ZNF174, ZNF175, ZNF177, ZNF18, ZNF180, ZNF181, ZNF182, ZNF184, ZNF189, ZNF19, ZNF195, ZNF197, ZNF2, ZNF20, ZNF205, ZNF208, ZNF211, ZNF212, ZNF213, ZNF214, ZNF215, ZNF217, ZNF219, ZNF22, ZNF221, ZNF222, ZNF223, ZNF224, ZNF225, ZNF226, ZNF227, ZNF229, ZNF23, ZNF230, ZNF232, ZNF233, ZNF234, ZNF235, ZNF236, ZNF239, ZNF24, ZNF248, ZNF25
4. ZNF250, ZNF251, ZNF253, ZNF254, ZNF256, ZNF257, ZNF26, ZNF260, ZNF263, ZNF264, ZNF266, ZNF267, ZNF268, ZNF273, ZNF274, ZNF275, ZNF28, ZNF281, ZNF282, ZNF283, ZNF284, ZNF285, ZNF286A, ZNF286B, ZNF287, ZNF292, ZNF296, ZNF3, ZNF30, ZNF300, ZNF302, ZNF304, ZNF311, ZNF316, ZNF317, ZNF319, ZNF32, ZNF320, ZNF322, ZNF324, ZNF324B, ZNF329, ZNF331, ZNF333, ZNF334, ZNF335, ZNF337, ZNF33A, ZNF33B, ZNF34
5. ZNF341, ZNF343, ZNF345, ZNF347, ZNF35, ZNF350, ZNF354A, ZNF354B, ZNF354C, ZNF355P, ZNF358, ZNF362, ZNF367, ZNF37A, ZNF382, ZNF383, ZNF384, ZNF391, ZNF394, ZNF396, ZNF397, ZNF398, ZNF404, ZNF41, ZNF414, ZNF416, ZNF417, ZNF418, ZNF419, ZNF423, ZNF425, ZNF43, ZNF430, ZNF431, ZNF432, ZNF433, ZNF436, ZNF438, ZNF439, ZNF44, ZNF440, ZNF441, ZNF442, ZNF443, ZNF444, ZNF445, ZNF446, ZNF449, ZNF45, ZNF451
6. ZNF454, ZNF460, ZNF461, ZNF467, ZNF468, ZNF469, ZNF470, ZNF471, ZNF473, ZNF479, ZNF48, ZNF480, ZNF483, ZNF484, ZNF485, ZNF486, ZNF487, ZNF488, ZNF490, ZNF491, ZNF492, ZNF496, ZNF497, ZNF500, ZNF501, ZNF502, ZNF506, ZNF507, ZNF510, ZNF511, ZNF512, ZNF512B, ZNF513, ZNF514, ZNF516, ZNF517, ZNF518A, ZNF518B, ZNF519, ZNF521, ZNF524, ZNF525, ZNF526, ZNF527, ZNF528, ZNF529, ZNF530, ZNF532, ZNF534, ZNF536
7. ZNF540, ZNF542P, ZNF543, ZNF544, ZNF546, ZNF547, ZNF548, ZNF549, ZNF550, ZNF551, ZNF552, ZNF554, ZNF555, ZNF556, ZNF557, ZNF558, ZNF559, ZNF560, ZNF561, ZNF562, ZNF563, ZNF564, ZNF565, ZNF566, ZNF567, ZNF568, ZNF569, ZNF57, ZNF570, ZNF571, ZNF572, ZNF573, ZNF574, ZNF575, ZNF576, ZNF577, ZNF578, ZNF579, ZNF582, ZNF583, ZNF584, ZNF585A, ZNF585B, ZNF586, ZNF587, ZNF587B, ZNF589, ZNF592, ZNF594, ZNF595
8. ZNF596, ZNF597, ZNF599, ZNF600, ZNF605, ZNF606, ZNF607, ZNF610, ZNF611, ZNF613, ZNF614, ZNF615, ZNF616, ZNF618, ZNF619, ZNF620, ZNF621, ZNF623, ZNF624, ZNF625, ZNF626, ZNF627, ZNF629, ZNF630, ZNF639, ZNF641, ZNF644, ZNF646, ZNF648, ZNF649, ZNF652, ZNF653, ZNF654, ZNF655, ZNF658, ZNF658B, ZNF66, ZNF660, ZNF662, ZNF664, ZNF665, ZNF667, ZNF668, ZNF669, ZNF670, ZNF671, ZNF672, ZNF674, ZNF676, ZNF677
9. ZNF678, ZNF679, ZNF680, ZNF681, ZNF682, ZNF683, ZNF684, ZNF687, ZNF688, ZNF689, ZNF69, ZNF691, ZNF692, ZNF696, ZNF697, ZNF699, ZNF7, ZNF70, ZNF700, ZNF701, ZNF702P, ZNF705A, ZNF705B, ZNF705D, ZNF705EP, ZNF705G, ZNF707, ZNF708, ZNF709, ZNF71, ZNF710, ZNF711, ZNF713, ZNF714, ZNF716, ZNF717, ZNF721, ZNF722, ZNF723, ZNF724, ZNF726, ZNF727, ZNF729, ZNF730, ZNF732, ZNF735, ZNF736, ZNF737, ZNF74, ZNF740
10. ZNF746, ZNF749, ZNF75A, ZNF75CP, ZNF75D, ZNF76, ZNF761, ZNF763, ZNF764, ZNF765, ZNF766, ZNF768, ZNF77, ZNF770, ZNF771, ZNF772, ZNF773, ZNF774, ZNF775, ZNF776, ZNF777, ZNF778, ZNF780A, ZNF780B, ZNF781, ZNF782, ZNF784, ZNF785, ZNF786, ZNF787, ZNF789, ZNF79, ZNF790, ZNF791, ZNF792, ZNF793, ZNF799, ZNF8, ZNF80, ZNF800, ZNF805, ZNF808, ZNF81, ZNF813, ZNF816, ZNF818P, ZNF821, ZNF823, ZNF827, ZNF829
11. ZNF83, ZNF835, ZNF836, ZNF837, ZNF84, ZNF840P, ZNF841, ZNF844, ZNF845, ZNF846, ZNF85, ZNF850, ZNF852, ZNF860, ZNF865, ZNF875, ZNF876P, ZNF878, ZNF879, ZNF883, ZNF888, ZNF891, ZNF892, ZNF90, ZNF91, ZNF92, ZNF93, ZNF98, ZNF99, ZSCAN12, ZSCAN16, ZSCAN18, ZSCAN2, ZSCAN20, ZSCAN21, ZSCAN22, ZSCAN23, ZSCAN25, ZSCAN29, ZSCAN30, ZSCAN31, ZSCAN32, ZSCAN9

Category: Krueppel C2H2-type zinc-finger protein